HLA-DRA (major histocompatibility complex, class II, DR alpha)
Signalling relations curated in SPIKE. Organism: Homo sapiens.

Interacts with: CD82 (IP) [PMID 16189514]; HLA-DRB1 (IP) [PMID 7477400, 16189514]; HLA-DRB5 (IP) [PMID 16189514]; HLA-DRB3 (IP) [PMID 16189514]; HLA-DMB (IP) [PMID 16189514]; CD74 (IP) [PMID 16242130]; MBP (IP) [PMID 16713569]